Relations of Homo sapiens ASH1L in Comparative Toxicogenomics Database, through Pathway Commons
Pathway Commons computed the links between genes from records about chemicals. Many just mean that two genes share a chemical or a treatment in the cited papers.

ASH1L has its expression controlled by NOG [PMID 27188386].
ASH1L is affected by CGP 52608 [PMID 28238834]; FR900359 [PMID 37730182]; aristolochic acid A [PMID 33212167]; atrazine [PMID 22378314]; benzo[a]pyrene [PMID 27901495]; benzo[a]pyrene diol epoxide I [PMID 19150397]; benzo[e]pyrene [PMID 30157460]; cadmium dichloride [PMID 24982889, 25851441]; coumarin [PMID 35688186]; dicrotophos [PMID 28302478]; dorsomorphin [PMID 27188386]; doxorubicin [PMID 17888722, 29803840]; ethanol [PMID 35149083]; formaldehyde [PMID 20655997, 23649840]; methapyrilene [PMID 30157460]; methyl methanesulfonate [PMID 23649840]; nickel atom [PMID 25583101]; paracetamol [PMID 26690555]; perfluorooctane-1-sulfonic acid [PMID 27153767]; phenylmercury acetate [PMID 26272509, 27188386]; valproic acid [PMID 23179753, 25192806, 25979313, 28001369, 29154799, 29427782]; xylitol [PMID 32275922].
ASH1L is in a complex with RORA.